Pathway figure: Raptor in lymphocytes differentiation and function
Paper: The role of Raptor in lymphocytes differentiation and function. Jianing Tang, et al. Front Immunol. 2023;14:1146628. PMC10239924, F1
Candidate Homo sapiens genes, from OCR of the figure and alias matching: MLST8, CAMKK2, MTOR, TSC2, TSC1, RHEB, DEPTOR, PDK1, FOXO1, FOXO3

Caption: (A) mTORC1 is composed of mTOR, Raptor, mLST8, PRAS40 and DEPTOR. mTOR is the core component of mTORC1. Raptor and mLST8 are the two other main components and PRAS40 DEPTOR are two inhibitory subunits of mTORC1. (B) In T cell, mTORC1 is sensitive to three kinds of signals including immune signals, nutrients and environmental cues and mTORC1 can promote translation initiation and protein synthesis by directly phosphorylating ribosomal protein S6 kinases (S6Ks) and eIF4E-binding proteins (4E-BPs). Raptor-mTORC1 signaling pathway play crucial roles in cell signaling, metabolism and autophagy.
